Pathway figure: Leukemogenic mechanism of FUS::ERG and HNRNPH1::ERG
Paper: The adult HNRNPH1::ERG positive acute myeloid leukemia with clear lower remission and worse prognosis: A case report and review of the literature. Yanyan Lu, et al. Medicine (Baltimore). 2025 Apr 04;104(14). PMC11977748, F6
Automatic matches of the figure's words to Homo sapiens gene names (unchecked): AKT1, AKT2, AKT3, EPHB2, MAPK1, MAPK3, PTPN11, RAP1A, RABGEF1, TERF2IP, RAP1B

Caption: Leukemogenic mechanism of FUS::ERG and HNRNPH1::ERG. Red “plus” symbol indicates the cooperative relationship; red “minus” symbol represents the inhibitive relationship; red “question” mark represents unclearly detailed regulatory mechanisms. Red “up” arrow represents upregulation. PTPN11 encodes the tyrosine protein kinase SHP-2 which serves as one of the upstream signaling molecules of the PI3K-AKT signaling pathway. Whether PTPN11 mutation frequently co-occur with FUS::ERG positivity and the regulatory mechanism is unclear. Nevertheless, it has not yet been discovered that HNRNPH1::ERG fusion gene positive and PTPN11 mutation coexist together in AML. The FUS-ERG fusion participates in the regulation of the MAPK-ERK and PI3K-AKT signaling pathways by upregulating P-ERK and P-AKT, which promotes the proliferation of leukemia cells. The FUS-ERG occupies genomic regions bound by the nuclear receptor heterodimer RXR:RARA, inhibiting the ATRA signaling pathway. The FUS::ERG may involve in the Rap1 signaling pathway to inhibit myeloid differentiation, by which mechanism is unclear. The chimeric proteins of HNRNPH1::ERG shares the same functional structural domains as FUS::ERG, which is considered the same leukemogenic mechanism. AML = acute myeloid leukemia
